Relations of Homo sapiens LINC02693 in Comparative Toxicogenomics Database, through Pathway Commons

LINC02693 is affected by 4,4'-sulfonyldiphenol [PMID 30616060]; aflatoxin B1 [PMID 27153756]; bisphenol A [PMID 36232920]; cisplatin [PMID 27392435]; dicrotophos [PMID 28302478]; doxorubicin [PMID 29803840]; leflunomide [PMID 28988120]; paracetamol [PMID 29067470]; perfluorooctanoic acid [PMID 36326898]; potassium chromate [PMID 22714537]; sodium arsenite [PMID 34032870]; sunitinib [PMID 31533062]; urethane [PMID 28818685].